ZNF662: innate immunity interactions
Curated in InnateDB. Organism: Homo sapiens.

ZNF662 interacts with HIST1H1D (physical association). anti tag coimmunoprecipitation, epithelial cell, embryonic kidney cell line, PMID 26186194